# Amcinonide Drug Metabolism Action Pathway (PW144416)

Organism: Homo sapiens
Category: Drug Action

## Compounds and other labels in the diagram
Amcinonide